DUG3 (SGD:S000005135)
Organism: Saccharomyces cerevisiae S288C
Type: Gene Ontology causal activity model

Annotated activities:
- DUG3 has amidophosphoribosyltransferase activity [sequence similarity: PMID 17179087]
- DUG3 acts in glutathione catabolic process [mutant phenotype: PMID 17179087]
- DUG3 has omega peptidase activity [genetic interaction: PMID 17179087]
- DUG3 has peptidase activity [genetic interaction: PMID 17179087]
Other statements:
- DUG3 (contributes to glutathione gamma-glutamate hydrolase) [direct assay: PMID 22277648]
- DUG3 (located in cytoplasm) [high throughput direct assay: PMID 14562095]
- DUG3 (part of glutathione hydrolase complex) [direct assay: PMID 22277648]